Stress-activated MAPK pathway
Novel tumor suppressor function of KLF4 in pediatric T-cell acute lymphoblastic leukemia. Ye Shen, et al. Exp Hematol. ;53:16-25. PMC5568468, F2

Stress-activated MAPK pathway. Unknown stress signals or genomic stress mediate the activation of MAPKKK (e.g., Ask1 and Tak1) upstream of MAP2K7 and JNK as part of a three-tiered signaling unit stabilized by docking into the JNK-interacting protein (JIP). The JNK inhibitors JNK-IN-8, CC401, and AS602801 are indicated.
